Organism: Homo sapiens
Source: HGNC, mainclass

Members (8):
1. CLMP, CXADR, ESAM, GPA33, IGSF11, VSIG1, VSIG2, VSIG8

Category: IgCAM CXADR-related subfamily